Compound: ent-Pimara-9(11),15-diene
KEGG compound C19810

Properties
Formula: C20H32
Exact mass: 272.2504
Mol weight: 272.4681

Reactions
ent-Copalyl diphosphate <=> ent-Pimara-9(11),15-diene + Diphosphate (R09681, EC 4.2.3.31)

Classification
Lipids > PR  Prenol lipids > PR01 Isoprenoids > PR0104 C20 isoprenoids (diterpenes) > PR010408 Pimarane diterpenoids

Cross-references
PubChem: 135626277
LIPIDMAPS: LMPR0104080005
